Candidate Homo sapiens genes, from OCR of the figure and alias matching: SRC, CDC42, PIK3CB, MAPK3, PPP3CA, PXN, KRAS, BAD, MAPKAPK2, CASP9

Caption: VEGF signaling pathway is upregulated in AA PCa specimens. Using mirPath v.3, VEGF signaling was identified as significant signaling pathway differentially regulated by AA depleted/enriched miRNAs (adjusted p-value = 0.0155). Downregulated (green) and upregulated (red) miRNAs and mRNAs, in AA PCa vs. EA PCa, were mapped in VEGF signaling pathway. Two reciprocal miRNA-mRNA pairings, PIK3CB/miR-34a-5p (up/down) and MAPKAPK2/miR-96-5p (down/up), were highlighted. Other unpaired downregulated and upregulated miRNAs (miR-125b-2-3p, miR-99b-5p and upregulated miR-130b-3p) were indicated next to their predicted target genes. The genes highlighted with yellow are genes targeted by one AA-depleted/enriched miRNA. The genes highlighted with orange are genes targeted by at least two AA-depleted/enriched miRNAs. The genes highlighted with light green are genes not targeted by any AA-depleted/enriched miRNA.
Paper: MicroRNA-mRNA Regulatory Network Mediates Activation of mTOR and VEGF Signaling in African American Prostate Cancer. Himali Gujrati, et al. Int J Mol Sci. 2022 Mar;23(6):2926. PMC8949405, F2
Pathway figure: MicroRNA-mRNA Regulatory Network Mediates Activation of mTOR and VEGF Signaling in African American Prostate Cancer
